Organism: Homo sapiens
Source: PhosphoSitePlus regulatory sites

Modified sites with a known effect (1):
- T203 phosphorylation: LPFLVQRtVARQITL | domain TGF_beta_GS | function: enzymatic activity, inhibited | PMID 25354296

Protein: ACVR1 (activin A receptor type 1)
Protein type: EC 2.7.11.30; KINASE; Kinase, protein; Membrane protein, integral; Protein kinase, Ser/Thr (receptor); Protein kinase, TKL
UniProt: Q04771
